ModelSEED biochemistry: EC 3.6.3 (part 11 of 11)

925 reactions.

H2O [inside] + ATP [inside] + durhamycin A [inside] => ADP [inside] + Phosphate [inside] + H+ [inside] + durhamycin A [outside]
  xenobiotic-transporting ATPase, rxn18846; EC 3.6.3.44; dG'0 -6.3 +/- 0.1 kcal/mol (eQuilibrator); MetaCyc 3.6.3.44-RXN; also called ATP phosphohydrolase (steroid-exporting); ATP phosphohydrolase (xenobiotic-exporting); MDR protein; P-glycoprotein
H2O [inside] + ATP [inside] + mithramycin SK [inside] => ADP [inside] + Phosphate [inside] + H+ [inside] + mithramycin SK [outside]
  xenobiotic-transporting ATPase, rxn18847; EC 3.6.3.44; dG'0 -6.3 +/- 0.1 kcal/mol (eQuilibrator); MetaCyc 3.6.3.44-RXN; also called ATP phosphohydrolase (steroid-exporting); ATP phosphohydrolase (xenobiotic-exporting); MDR protein; P-glycoprotein
H2O [inside] + ATP [inside] + mithramycin SA [inside] => ADP [inside] + Phosphate [inside] + H+ [inside] + mithramycin SA [outside]
  xenobiotic-transporting ATPase, rxn18848; EC 3.6.3.44; dG'0 -6.3 +/- 0.1 kcal/mol (eQuilibrator); MetaCyc 3.6.3.44-RXN; also called ATP phosphohydrolase (steroid-exporting); ATP phosphohydrolase (xenobiotic-exporting); MDR protein; P-glycoprotein
H2O [inside] + ATP [inside] + mithramycin SDK [inside] => ADP [inside] + Phosphate [inside] + H+ [inside] + mithramycin SDK [outside]
  xenobiotic-transporting ATPase, rxn18849; EC 3.6.3.44; dG'0 -6.3 +/- 0.1 kcal/mol (eQuilibrator); MetaCyc 3.6.3.44-RXN; also called ATP phosphohydrolase (steroid-exporting); ATP phosphohydrolase (xenobiotic-exporting); MDR protein; P-glycoprotein
H2O [inside] + ATP [inside] + Kanamycin A [inside] => ADP [inside] + Phosphate [inside] + H+ [inside] + Kanamycin A [outside]
  xenobiotic-transporting ATPase, rxn18850; EC 3.6.3.44; dG'0 -6.3 +/- 0.1 kcal/mol (eQuilibrator); MetaCyc 3.6.3.44-RXN; also called ATP phosphohydrolase (steroid-exporting); ATP phosphohydrolase (xenobiotic-exporting); MDR protein; P-glycoprotein
H2O [inside] + ATP [inside] + Bekanamycin [inside] => ADP [inside] + Phosphate [inside] + H+ [inside] + Bekanamycin [outside]
  xenobiotic-transporting ATPase, rxn18851; EC 3.6.3.44; dG'0 -6.3 +/- 0.1 kcal/mol (eQuilibrator); MetaCyc 3.6.3.44-RXN; also called ATP phosphohydrolase (steroid-exporting); ATP phosphohydrolase (xenobiotic-exporting); MDR protein; P-glycoprotein
H2O [inside] + ATP [inside] + Kanamycin C [inside] => ADP [inside] + Phosphate [inside] + H+ [inside] + Kanamycin C [outside]
  xenobiotic-transporting ATPase, rxn18852; EC 3.6.3.44; dG'0 -6.3 +/- 0.1 kcal/mol (eQuilibrator); MetaCyc 3.6.3.44-RXN; also called ATP phosphohydrolase (steroid-exporting); ATP phosphohydrolase (xenobiotic-exporting); MDR protein; P-glycoprotein
H2O [inside] + ATP [inside] + kanamycin X [inside] => ADP [inside] + Phosphate [inside] + H+ [inside] + kanamycin X [outside]
  xenobiotic-transporting ATPase, rxn18853; EC 3.6.3.44; dG'0 -6.3 +/- 0.1 kcal/mol (eQuilibrator); MetaCyc 3.6.3.44-RXN; also called ATP phosphohydrolase (steroid-exporting); ATP phosphohydrolase (xenobiotic-exporting); MDR protein; P-glycoprotein
H2O [inside] + ATP [inside] + 4,5-Methylenedioxy-6-hydroxyaurone [inside] => ADP [inside] + Phosphate [inside] + H+ [inside] + 4,5-Methylenedioxy-6-hydroxyaurone [outside]
  xenobiotic-transporting ATPase, rxn18854; EC 3.6.3.44; dG'0 -6.3 +/- 0.1 kcal/mol (eQuilibrator); MetaCyc 3.6.3.44-RXN; also called ATP phosphohydrolase (steroid-exporting); ATP phosphohydrolase (xenobiotic-exporting); MDR protein; P-glycoprotein
H2O [inside] + ATP [inside] + Streptothricin F [inside] => ADP [inside] + Phosphate [inside] + H+ [inside] + Streptothricin F [outside]
  xenobiotic-transporting ATPase, rxn18855; EC 3.6.3.44; dG'0 -6.3 +/- 0.1 kcal/mol (eQuilibrator); MetaCyc 3.6.3.44-RXN; also called ATP phosphohydrolase (steroid-exporting); ATP phosphohydrolase (xenobiotic-exporting); MDR protein; P-glycoprotein
H2O [inside] + ATP [inside] + Penicillin K [inside] => ADP [inside] + Phosphate [inside] + H+ [inside] + Penicillin K [outside]
  xenobiotic-transporting ATPase, rxn18856; EC 3.6.3.44; dG'0 -6.3 +/- 0.1 kcal/mol (eQuilibrator); MetaCyc 3.6.3.44-RXN; also called ATP phosphohydrolase (steroid-exporting); ATP phosphohydrolase (xenobiotic-exporting); MDR protein; P-glycoprotein
H2O [inside] + ATP [inside] + Cephamycin C [inside] => ADP [inside] + Phosphate [inside] + H+ [inside] + Cephamycin C [outside]
  xenobiotic-transporting ATPase, rxn18857; EC 3.6.3.44; dG'0 -6.3 +/- 0.1 kcal/mol (eQuilibrator); MetaCyc 3.6.3.44-RXN; also called ATP phosphohydrolase (steroid-exporting); ATP phosphohydrolase (xenobiotic-exporting); MDR protein; P-glycoprotein
H2O [inside] + ATP [inside] + Methicillin [inside] => ADP [inside] + Phosphate [inside] + H+ [inside] + Methicillin [outside]
  xenobiotic-transporting ATPase, rxn18858; EC 3.6.3.44; dG'0 -6.3 +/- 0.1 kcal/mol (eQuilibrator); MetaCyc 3.6.3.44-RXN; also called ATP phosphohydrolase (steroid-exporting); ATP phosphohydrolase (xenobiotic-exporting); MDR protein; P-glycoprotein
H2O [inside] + ATP [inside] + Cefalexin [inside] => ADP [inside] + Phosphate [inside] + H+ [inside] + Cefalexin [outside]
  xenobiotic-transporting ATPase, rxn18859; EC 3.6.3.44; dG'0 -6.3 +/- 0.1 kcal/mol (eQuilibrator); MetaCyc 3.6.3.44-RXN; also called ATP phosphohydrolase (steroid-exporting); ATP phosphohydrolase (xenobiotic-exporting); MDR protein; P-glycoprotein
H2O [inside] + ATP [inside] + Cefaloridine [inside] => ADP [inside] + Phosphate [inside] + H+ [inside] + Cefaloridine [outside]
  xenobiotic-transporting ATPase, rxn18860; EC 3.6.3.44; dG'0 -6.3 +/- 0.1 kcal/mol (eQuilibrator); MetaCyc 3.6.3.44-RXN; also called ATP phosphohydrolase (steroid-exporting); ATP phosphohydrolase (xenobiotic-exporting); MDR protein; P-glycoprotein
H2O [inside] + ATP [inside] + Cefalotin [inside] => ADP [inside] + Phosphate [inside] + H+ [inside] + Cefalotin [outside]
  xenobiotic-transporting ATPase, rxn18861; EC 3.6.3.44; dG'0 -6.3 +/- 0.1 kcal/mol (eQuilibrator); MetaCyc 3.6.3.44-RXN; also called ATP phosphohydrolase (steroid-exporting); ATP phosphohydrolase (xenobiotic-exporting); MDR protein; P-glycoprotein
H2O [inside] + ATP [inside] + cephalosporin 87/312 [inside] => ADP [inside] + Phosphate [inside] + H+ [inside] + cephalosporin 87/312 [outside]
  xenobiotic-transporting ATPase, rxn18862; EC 3.6.3.44; dG'0 -6.3 +/- 0.1 kcal/mol (eQuilibrator); MetaCyc 3.6.3.44-RXN; also called ATP phosphohydrolase (steroid-exporting); ATP phosphohydrolase (xenobiotic-exporting); MDR protein; P-glycoprotein
H2O [inside] + ATP [inside] + Imipenem [inside] => ADP [inside] + Phosphate [inside] + H+ [inside] + Imipenem [outside]
  xenobiotic-transporting ATPase, rxn18863; EC 3.6.3.44; dG'0 -6.3 +/- 0.1 kcal/mol (eQuilibrator); MetaCyc 3.6.3.44-RXN; also called ATP phosphohydrolase (steroid-exporting); ATP phosphohydrolase (xenobiotic-exporting); MDR protein; P-glycoprotein
H2O [inside] + ATP [inside] + (7R)-3-((E)-2,4-Dinitrostyryl)-7-(2-thienylacetamido)-3-cephem-4-carboxylic acid [inside] => ADP [inside] + Phosphate [inside] + H+ [inside] + (7R)-3-((E)-2,4-Dinitrostyryl)-7-(2-thienylacetamido)-3-cephem-4-carboxylic acid [outside]
  xenobiotic-transporting ATPase, rxn18864; EC 3.6.3.44; dG'0 -6.3 +/- 0.1 kcal/mol (eQuilibrator); MetaCyc 3.6.3.44-RXN; also called ATP phosphohydrolase (steroid-exporting); ATP phosphohydrolase (xenobiotic-exporting); MDR protein; P-glycoprotein
H2O [inside] + ATP [inside] + Clavulanate [inside] => ADP [inside] + Phosphate [inside] + H+ [inside] + Clavulanate [outside]
  xenobiotic-transporting ATPase, rxn18865; EC 3.6.3.44; dG'0 -6.3 +/- 0.1 kcal/mol (eQuilibrator); MetaCyc 3.6.3.44-RXN; also called ATP phosphohydrolase (steroid-exporting); ATP phosphohydrolase (xenobiotic-exporting); MDR protein; P-glycoprotein
H2O [inside] + ATP [inside] + 1-Carbapen-2-em-3-carboxylic acid [inside] => ADP [inside] + Phosphate [inside] + H+ [inside] + 1-Carbapen-2-em-3-carboxylic acid [outside]
  xenobiotic-transporting ATPase, rxn18866; EC 3.6.3.44; dG'0 -6.3 +/- 0.1 kcal/mol (eQuilibrator); MetaCyc 3.6.3.44-RXN; also called ATP phosphohydrolase (steroid-exporting); ATP phosphohydrolase (xenobiotic-exporting); MDR protein; P-glycoprotein
H2O [inside] + ATP [inside] + phenazine-1-carboxylic acid [inside] => ADP [inside] + Phosphate [inside] + H+ [inside] + phenazine-1-carboxylic acid [outside]
  xenobiotic-transporting ATPase, rxn18867; EC 3.6.3.44; dG'0 -6.3 +/- 0.1 kcal/mol (eQuilibrator); MetaCyc 3.6.3.44-RXN; also called ATP phosphohydrolase (steroid-exporting); ATP phosphohydrolase (xenobiotic-exporting); MDR protein; P-glycoprotein
H2O [inside] + ATP [inside] + 2-hydroxy-5,10-diazaanthracene [inside] => ADP [inside] + Phosphate [inside] + H+ [inside] + 2-hydroxy-5,10-diazaanthracene [outside]
  xenobiotic-transporting ATPase, rxn18868; EC 3.6.3.44; dG'0 -6.3 +/- 0.1 kcal/mol (eQuilibrator); MetaCyc 3.6.3.44-RXN; also called ATP phosphohydrolase (steroid-exporting); ATP phosphohydrolase (xenobiotic-exporting); MDR protein; P-glycoprotein
H2O [inside] + ATP [inside] + Albaflavenone [inside] => ADP [inside] + Phosphate [inside] + H+ [inside] + Albaflavenone [outside]
  xenobiotic-transporting ATPase, rxn18869; EC 3.6.3.44; dG'0 -6.3 +/- 0.1 kcal/mol (eQuilibrator); MetaCyc 3.6.3.44-RXN; also called ATP phosphohydrolase (steroid-exporting); ATP phosphohydrolase (xenobiotic-exporting); MDR protein; P-glycoprotein
H2O [inside] + ATP [inside] + Fosfomycin [inside] => ADP [inside] + Phosphate [inside] + H+ [inside] + Fosfomycin [outside]
  xenobiotic-transporting ATPase, rxn18870; EC 3.6.3.44; dG'0 -6.3 +/- 0.1 kcal/mol (eQuilibrator); MetaCyc 3.6.3.44-RXN; also called ATP phosphohydrolase (steroid-exporting); ATP phosphohydrolase (xenobiotic-exporting); MDR protein; P-glycoprotein
H2O [inside] + ATP [inside] + piericidin A [inside] => ADP [inside] + Phosphate [inside] + H+ [inside] + piericidin A [outside]
  xenobiotic-transporting ATPase, rxn18871; EC 3.6.3.44; dG'0 -6.3 +/- 0.1 kcal/mol (eQuilibrator); MetaCyc 3.6.3.44-RXN; also called ATP phosphohydrolase (steroid-exporting); ATP phosphohydrolase (xenobiotic-exporting); MDR protein; P-glycoprotein
H2O [inside] + ATP [inside] + Thiolactomycin [inside] => ADP [inside] + Phosphate [inside] + H+ [inside] + Thiolactomycin [outside]
  xenobiotic-transporting ATPase, rxn18872; EC 3.6.3.44; dG'0 -6.3 +/- 0.1 kcal/mol (eQuilibrator); MetaCyc 3.6.3.44-RXN; also called ATP phosphohydrolase (steroid-exporting); ATP phosphohydrolase (xenobiotic-exporting); MDR protein; Multidrug-resistance protein
H2O [inside] + ATP [inside] + myxothiazol [inside] => ADP [inside] + Phosphate [inside] + H+ [inside] + myxothiazol [outside]
  xenobiotic-transporting ATPase, rxn18873; EC 3.6.3.44; dG'0 -6.3 +/- 0.1 kcal/mol (eQuilibrator); MetaCyc 3.6.3.44-RXN; also called ATP phosphohydrolase (steroid-exporting); ATP phosphohydrolase (xenobiotic-exporting); MDR protein; P-glycoprotein
H2O [inside] + ATP [inside] + polymyxin B1 [inside] => ADP [inside] + Phosphate [inside] + H+ [inside] + polymyxin B1 [outside]
  xenobiotic-transporting ATPase, rxn18874; EC 3.6.3.44; dG'0 -6.3 +/- 0.1 kcal/mol (eQuilibrator); MetaCyc 3.6.3.44-RXN; also called ATP phosphohydrolase (steroid-exporting); ATP phosphohydrolase (xenobiotic-exporting); MDR protein; P-glycoprotein
H2O [inside] + ATP [inside] + Borrelidin [inside] => ADP [inside] + Phosphate [inside] + H+ [inside] + Borrelidin [outside]
  xenobiotic-transporting ATPase, rxn18875; EC 3.6.3.44; dG'0 -6.3 +/- 0.1 kcal/mol (eQuilibrator); MetaCyc 3.6.3.44-RXN; also called ATP phosphohydrolase (steroid-exporting); ATP phosphohydrolase (xenobiotic-exporting); MDR protein; P-glycoprotein
H2O [inside] + ATP [inside] + Tetracycline [inside] => ADP [inside] + Phosphate [inside] + H+ [inside] + Tetracycline [outside]
  xenobiotic-transporting ATPase, rxn18876; EC 3.6.3.44; dG'0 -6.3 +/- 0.1 kcal/mol (eQuilibrator); MetaCyc 3.6.3.44-RXN; also called ATP phosphohydrolase (steroid-exporting); ATP phosphohydrolase (xenobiotic-exporting); MDR protein; Multidrug-resistance protein
H2O [inside] + ATP [inside] + amiclenomycin [inside] => ADP [inside] + Phosphate [inside] + H+ [inside] + amiclenomycin [outside]
  xenobiotic-transporting ATPase, rxn18877; EC 3.6.3.44; dG'0 -6.3 +/- 0.1 kcal/mol (eQuilibrator); MetaCyc 3.6.3.44-RXN; also called ATP phosphohydrolase (steroid-exporting); ATP phosphohydrolase (xenobiotic-exporting); MDR protein; P-glycoprotein
H2O [inside] + ATP [inside] + penem CGP31608 [inside] => ADP [inside] + Phosphate [inside] + H+ [inside] + penem CGP31608 [outside]
  xenobiotic-transporting ATPase, rxn18878; EC 3.6.3.44; dG'0 -6.3 +/- 0.1 kcal/mol (eQuilibrator); MetaCyc 3.6.3.44-RXN; also called ATP phosphohydrolase (steroid-exporting); ATP phosphohydrolase (xenobiotic-exporting); MDR protein; P-glycoprotein
H2O [inside] + ATP [inside] + Cefradine [inside] => ADP [inside] + Phosphate [inside] + H+ [inside] + Cefradine [outside]
  xenobiotic-transporting ATPase, rxn18879; EC 3.6.3.44; dG'0 -6.3 +/- 0.1 kcal/mol (eQuilibrator); MetaCyc 3.6.3.44-RXN; also called ATP phosphohydrolase (steroid-exporting); ATP phosphohydrolase (xenobiotic-exporting); MDR protein; P-glycoprotein
H2O [inside] + ATP [inside] + fosmidomycin [inside] => ADP [inside] + Phosphate [inside] + H+ [inside] + fosmidomycin [outside]
  xenobiotic-transporting ATPase, rxn18880; EC 3.6.3.44; dG'0 -6.3 +/- 0.1 kcal/mol (eQuilibrator); MetaCyc 3.6.3.44-RXN; also called ATP phosphohydrolase (steroid-exporting); ATP phosphohydrolase (xenobiotic-exporting); MDR protein; P-glycoprotein
H2O [inside] + ATP [inside] + PA155A [inside] => ADP [inside] + Phosphate [inside] + H+ [inside] + PA155A [outside]
  xenobiotic-transporting ATPase, rxn18881; EC 3.6.3.44; dG'0 -6.3 +/- 0.1 kcal/mol (eQuilibrator); MetaCyc 3.6.3.44-RXN; also called ATP phosphohydrolase (steroid-exporting); ATP phosphohydrolase (xenobiotic-exporting); MDR protein; P-glycoprotein
H2O [inside] + ATP [inside] + Dihydrokalafungin [inside] => ADP [inside] + Phosphate [inside] + H+ [inside] + Dihydrokalafungin [outside]
  xenobiotic-transporting ATPase, rxn18882; EC 3.6.3.44; dG'0 -6.3 +/- 0.1 kcal/mol (eQuilibrator); MetaCyc 3.6.3.44-RXN; also called ATP phosphohydrolase (steroid-exporting); ATP phosphohydrolase (xenobiotic-exporting); MDR protein; P-glycoprotein
H2O [inside] + ATP [inside] + actinorhodin intermediate [inside] => ADP [inside] + Phosphate [inside] + H+ [inside] + actinorhodin intermediate [outside]
  xenobiotic-transporting ATPase, rxn18883; EC 3.6.3.44; dG'0 -6.3 +/- 0.1 kcal/mol (eQuilibrator); MetaCyc 3.6.3.44-RXN; also called ATP phosphohydrolase (steroid-exporting); ATP phosphohydrolase (xenobiotic-exporting); MDR protein; P-glycoprotein
H2O [inside] + ATP [inside] + Actinorhodin [inside] => ADP [inside] + Phosphate [inside] + H+ [inside] + Actinorhodin [outside]
  xenobiotic-transporting ATPase, rxn18884; EC 3.6.3.44; dG'0 -6.3 +/- 0.1 kcal/mol (eQuilibrator); MetaCyc 3.6.3.44-RXN; also called ATP phosphohydrolase (steroid-exporting); ATP phosphohydrolase (xenobiotic-exporting); MDR protein; P-glycoprotein
H2O [inside] + ATP [inside] + DAOC [inside] => ADP [inside] + Phosphate [inside] + H+ [inside] + DAOC [outside]
  xenobiotic-transporting ATPase, rxn18885; EC 3.6.3.44; dG'0 -6.3 +/- 0.1 kcal/mol (eQuilibrator); MetaCyc 3.6.3.44-RXN; also called ATP phosphohydrolase (steroid-exporting); ATP phosphohydrolase (xenobiotic-exporting); MDR protein; P-glycoprotein
H2O [inside] + ATP [inside] + (R)-1-(threo-4-Hydroxy-L-3,6-diaminohexanoic acid)-6-[L-2-(2-amino-1,4,5,6-tetrahydro-4-pyrimidinyl)glycine]viomycin [inside] => ADP [inside] + Phosphate [inside] + H+ [inside] + (R)-1-(threo-4-Hydroxy-L-3,6-diaminohexanoic acid)-6-[L-2-(2-amino-1,4,5,6-tetrahydro-4-pyrimidinyl)glycine]viomycin [outside]
  xenobiotic-transporting ATPase, rxn18886; EC 3.6.3.44; dG'0 -6.3 +/- 0.1 kcal/mol (eQuilibrator); MetaCyc 3.6.3.44-RXN; also called ATP phosphohydrolase (steroid-exporting); ATP phosphohydrolase (xenobiotic-exporting); MDR protein; P-glycoprotein
H2O [inside] + ATP [inside] + Hygromycin B [inside] => ADP [inside] + Phosphate [inside] + H+ [inside] + Hygromycin B [outside]
  xenobiotic-transporting ATPase, rxn18887; EC 3.6.3.44; dG'0 -6.3 +/- 0.1 kcal/mol (eQuilibrator); MetaCyc 3.6.3.44-RXN; also called ATP phosphohydrolase (steroid-exporting); ATP phosphohydrolase (xenobiotic-exporting); MDR protein; P-glycoprotein
H2O [inside] + ATP [inside] + Flavomycin [inside] => ADP [inside] + Phosphate [inside] + H+ [inside] + Flavomycin [outside]
  xenobiotic-transporting ATPase, rxn18888; EC 3.6.3.44; dG'0 -6.3 +/- 0.1 kcal/mol (eQuilibrator); MetaCyc 3.6.3.44-RXN; also called ATP phosphohydrolase (steroid-exporting); ATP phosphohydrolase (xenobiotic-exporting); MDR protein; P-glycoprotein
H2O [inside] + ATP [inside] + Romicil [inside] => ADP [inside] + Phosphate [inside] + H+ [inside] + Romicil [outside]
  xenobiotic-transporting ATPase, rxn18889; EC 3.6.3.44; dG'0 -6.3 +/- 0.1 kcal/mol (eQuilibrator); MetaCyc 3.6.3.44-RXN; also called ATP phosphohydrolase (steroid-exporting); ATP phosphohydrolase (xenobiotic-exporting); MDR protein; P-glycoprotein
H2O [inside] + ATP [inside] + Rifamycin B [inside] => ADP [inside] + Phosphate [inside] + H+ [inside] + Rifamycin B [outside]
  xenobiotic-transporting ATPase, rxn18890; EC 3.6.3.44; dG'0 -6.3 +/- 0.1 kcal/mol (eQuilibrator); MetaCyc 3.6.3.44-RXN; also called ATP phosphohydrolase (steroid-exporting); ATP phosphohydrolase (xenobiotic-exporting); MDR protein; P-glycoprotein
H2O [inside] + ATP [inside] + Streptomycin [inside] => ADP [inside] + Phosphate [inside] + H+ [inside] + Streptomycin [outside]
  xenobiotic-transporting ATPase, rxn18891; EC 3.6.3.44; dG'0 -6.3 +/- 0.1 kcal/mol (eQuilibrator); MetaCyc 3.6.3.44-RXN; also called ATP phosphohydrolase (steroid-exporting); ATP phosphohydrolase (xenobiotic-exporting); MDR protein; P-glycoprotein
H2O [inside] + ATP [inside] + 1-(L-threo-3,6-diamino-4-hydroxyhexanoic acid)viomycin [inside] => ADP [inside] + Phosphate [inside] + H+ [inside] + 1-(L-threo-3,6-diamino-4-hydroxyhexanoic acid)viomycin [outside]
  xenobiotic-transporting ATPase, rxn18892; EC 3.6.3.44; dG'0 -6.3 +/- 0.1 kcal/mol (eQuilibrator); MetaCyc 3.6.3.44-RXN; also called ATP phosphohydrolase (steroid-exporting); ATP phosphohydrolase (xenobiotic-exporting); MDR protein; P-glycoprotein
H2O [inside] + ATP [inside] + (R)-6-[L-2-(2-amino-1,4,5,6-tetrahydro-4-pyrimidinyl)glycine]viomycin [inside] => ADP [inside] + Phosphate [inside] + H+ [inside] + (R)-6-[L-2-(2-amino-1,4,5,6-tetrahydro-4-pyrimidinyl)glycine]viomycin [outside]
  xenobiotic-transporting ATPase, rxn18893; EC 3.6.3.44; dG'0 -6.3 +/- 0.1 kcal/mol (eQuilibrator); MetaCyc 3.6.3.44-RXN; also called ATP phosphohydrolase (steroid-exporting); ATP phosphohydrolase (xenobiotic-exporting); MDR protein; P-glycoprotein
H2O [inside] + ATP [inside] + Tylosin [inside] => ADP [inside] + Phosphate [inside] + H+ [inside] + Tylosin [outside]
  xenobiotic-transporting ATPase, rxn18894; EC 3.6.3.44; dG'0 -6.3 +/- 0.1 kcal/mol (eQuilibrator); MetaCyc 3.6.3.44-RXN; also called ATP phosphohydrolase (steroid-exporting); ATP phosphohydrolase (xenobiotic-exporting); MDR protein; P-glycoprotein
H2O [inside] + ATP [inside] + Valimon [inside] => ADP [inside] + Phosphate [inside] + H+ [inside] + Valimon [outside]
  xenobiotic-transporting ATPase, rxn18895; EC 3.6.3.44; dG'0 -6.3 +/- 0.1 kcal/mol (eQuilibrator); MetaCyc 3.6.3.44-RXN; also called ATP phosphohydrolase (steroid-exporting); ATP phosphohydrolase (xenobiotic-exporting); MDR protein; P-glycoprotein
H2O [inside] + ATP [inside] + O-Phosphoviomycin [inside] => ADP [inside] + Phosphate [inside] + H+ [inside] + O-Phosphoviomycin [outside]
  xenobiotic-transporting ATPase, rxn18896; EC 3.6.3.44; dG'0 -6.3 +/- 0.1 kcal/mol (eQuilibrator); MetaCyc 3.6.3.44-RXN; also called ATP phosphohydrolase (steroid-exporting); ATP phosphohydrolase (xenobiotic-exporting); MDR protein; P-glycoprotein
H2O [inside] + ATP [inside] + Viomycin [inside] => ADP [inside] + Phosphate [inside] + H+ [inside] + Viomycin [outside]
  xenobiotic-transporting ATPase, rxn18897; EC 3.6.3.44; dG'0 -6.3 +/- 0.1 kcal/mol (eQuilibrator); MetaCyc 3.6.3.44-RXN; also called ATP phosphohydrolase (steroid-exporting); ATP phosphohydrolase (xenobiotic-exporting); MDR protein; P-glycoprotein
H2O [inside] + ATP [inside] + Fatty-Acyl-CoA [inside] => ADP [inside] + Phosphate [inside] + H+ [inside] + Fatty-Acyl-CoA [outside]
  ATP phosphohydrolase (fatty-acyl-CoA-transporting), rxn18899; EC 3.6.3.47; dG'0 -6.3 +/- 0.1 kcal/mol (eQuilibrator); MetaCyc 3.6.3.47-RXN; also called fatty-acyl-CoA-transporting ATPase
H2O [inside] + ATP [inside] + Behenoyl-CoA [inside] => ADP [inside] + Phosphate [inside] + H+ [inside] + Behenoyl-CoA [outside]
  ATP phosphohydrolase (fatty-acyl-CoA-transporting), rxn18900; EC 3.6.3.47; dG'0 -6.3 +/- 0.1 kcal/mol (eQuilibrator); MetaCyc 3.6.3.47-RXN; also called fatty-acyl-CoA-transporting ATPase
H2O [inside] + ATP [inside] + Lignoceroyl-CoA [inside] => ADP [inside] + Phosphate [inside] + H+ [inside] + Lignoceroyl-CoA [outside]
  ATP phosphohydrolase (fatty-acyl-CoA-transporting), rxn18901; EC 3.6.3.47; dG'0 -6.3 +/- 0.1 kcal/mol (eQuilibrator); MetaCyc 3.6.3.47-RXN; also called fatty-acyl-CoA-transporting ATPase
H2O [inside] + ATP [inside] + Icosanoyl-CoA [inside] => ADP [inside] + Phosphate [inside] + H+ [inside] + Icosanoyl-CoA [outside]
  ATP phosphohydrolase (fatty-acyl-CoA-transporting), rxn18902; EC 3.6.3.47; dG'0 -6.3 +/- 0.1 kcal/mol (eQuilibrator); MetaCyc 3.6.3.47-RXN; also called fatty-acyl-CoA-transporting ATPase
H2O [inside] + ATP [inside] + cerotoyl-CoA [inside] => ADP [inside] + Phosphate [inside] + H+ [inside] + cerotoyl-CoA [outside]
  ATP phosphohydrolase (fatty-acyl-CoA-transporting), rxn18903; EC 3.6.3.47; dG'0 -6.3 +/- 0.1 kcal/mol (eQuilibrator); MetaCyc 3.6.3.47-RXN; also called fatty-acyl-CoA-transporting ATPase
H2O [inside] + ATP [inside] + Palmitoyl-CoA [inside] => ADP [inside] + Phosphate [inside] + H+ [inside] + Palmitoyl-CoA [outside]
  ATP phosphohydrolase (fatty-acyl-CoA-transporting), rxn18904; EC 3.6.3.47; dG'0 -6.3 +/- 0.1 kcal/mol (eQuilibrator); MetaCyc 3.6.3.47-RXN; also called fatty-acyl-CoA-transporting ATPase
H2O [inside] + ATP [inside] + strcoa [inside] => ADP [inside] + Phosphate [inside] + H+ [inside] + strcoa [outside]
  ATP phosphohydrolase (fatty-acyl-CoA-transporting), rxn18905; EC 3.6.3.47; dG'0 -6.3 +/- 0.1 kcal/mol (eQuilibrator); MetaCyc 3.6.3.47-RXN; also called fatty-acyl-CoA-transporting ATPase
H2O [inside] + ATP [inside] + Myristoyl-CoA [inside] => ADP [inside] + Phosphate [inside] + H+ [inside] + Myristoyl-CoA [outside]
  ATP phosphohydrolase (fatty-acyl-CoA-transporting), rxn18906; EC 3.6.3.47; dG'0 -6.3 +/- 0.1 kcal/mol (eQuilibrator); MetaCyc 3.6.3.47-RXN; also called fatty-acyl-CoA-transporting ATPase
H2O [inside] + ATP [inside] + Fatty-Acyl-CoA [inside] => ADP [inside] + Phosphate [inside] + H+ [outside] + Fatty-Acyl-CoA [outside]
  ATP phosphohydrolase (fatty-acyl-CoA-transporting), rxn27592; EC 3.6.3.47; dG'0 -6.3 +/- 0.1 kcal/mol (eQuilibrator); also called fatty-acyl-CoA-transporting ATPase
H2O [inside] + ATP [inside] + Butyryl-CoA [inside] => ADP [inside] + Phosphate [inside] + H+ [outside] + Butyryl-CoA [outside]
  ATP phosphohydrolase (fatty-acyl-CoA-transporting), rxn27593; EC 3.6.3.47; dG'0 -6.3 +/- 0.1 kcal/mol (eQuilibrator); also called fatty-acyl-CoA-transporting ATPase
H2O [inside] + ATP [inside] + Decanoyl-CoA [inside] => ADP [inside] + Phosphate [inside] + H+ [outside] + Decanoyl-CoA [outside]
  ATP phosphohydrolase (fatty-acyl-CoA-transporting), rxn27594; EC 3.6.3.47; dG'0 -6.3 +/- 0.1 kcal/mol (eQuilibrator); also called Fatty-acyl-CoA-transporting ATPase; fatty-acyl-CoA-transporting ATPase
H2O [inside] + ATP [inside] + Octanoyl-CoA [inside] => ADP [inside] + Phosphate [inside] + H+ [outside] + Octanoyl-CoA [outside]
  ATP phosphohydrolase (fatty-acyl-CoA-transporting), rxn27595; EC 3.6.3.47; dG'0 -6.3 +/- 0.1 kcal/mol (eQuilibrator); also called Fatty-acyl-CoA-transporting ATPase; fatty-acyl-CoA-transporting ATPase
H2O [inside] + ATP [inside] + cerotoyl-CoA [inside] => ADP [inside] + Phosphate [inside] + H+ [outside] + cerotoyl-CoA [outside]
  ATP phosphohydrolase (fatty-acyl-CoA-transporting), rxn27596; EC 3.6.3.47; dG'0 -6.3 +/- 0.1 kcal/mol (eQuilibrator); also called fatty-acyl-CoA-transporting ATPase
H2O [inside] + ATP [inside] + 2-carboxyl-cerotoyl-CoA [inside] => ADP [inside] + Phosphate [inside] + H+ [outside] + 2-carboxyl-cerotoyl-CoA [outside]
  ATP phosphohydrolase (fatty-acyl-CoA-transporting), rxn27597; EC 3.6.3.47; dG'0 -6.3 +/- 0.1 kcal/mol (eQuilibrator); also called fatty-acyl-CoA-transporting ATPase
H2O [inside] + ATP [inside] + Lauroyl-CoA [inside] => ADP [inside] + Phosphate [inside] + H+ [outside] + Lauroyl-CoA [outside]
  ATP phosphohydrolase (fatty-acyl-CoA-transporting), rxn27598; EC 3.6.3.47; dG'0 -6.3 +/- 0.1 kcal/mol (eQuilibrator); also called Fatty-acyl-CoA-transporting ATPase; fatty-acyl-CoA-transporting ATPase
H2O [inside] + ATP [inside] + Palmitoyl-CoA [inside] => ADP [inside] + Phosphate [inside] + H+ [outside] + Palmitoyl-CoA [outside]
  ATP phosphohydrolase (fatty-acyl-CoA-transporting), rxn27599; EC 3.6.3.47; dG'0 -6.3 +/- 0.1 kcal/mol (eQuilibrator); also called Fatty-acyl-CoA-transporting ATPase; fatty-acyl-CoA-transporting ATPase
H2O [inside] + ATP [inside] + strcoa [inside] => ADP [inside] + Phosphate [inside] + H+ [outside] + strcoa [outside]
  ATP phosphohydrolase (fatty-acyl-CoA-transporting), rxn27600; EC 3.6.3.47; dG'0 -6.3 +/- 0.1 kcal/mol (eQuilibrator); also called Fatty-acyl-CoA-transporting ATPase; fatty-acyl-CoA-transporting ATPase
H2O [inside] + ATP [inside] + Myristoyl-CoA [inside] => ADP [inside] + Phosphate [inside] + H+ [outside] + Myristoyl-CoA [outside]
  ATP phosphohydrolase (fatty-acyl-CoA-transporting), rxn27601; EC 3.6.3.47; dG'0 -6.3 +/- 0.1 kcal/mol (eQuilibrator); also called Fatty-acyl-CoA-transporting ATPase; fatty-acyl-CoA-transporting ATPase
H2O [inside] + ATP [inside] + Decanoyl-CoA [inside] => ADP [inside] + Phosphate [inside] + H+ [outside] + Decanoyl-CoA [outside]
  Fatty-acyl-CoA-transporting ATPase, rxn27608; EC 3.6.3.47; dG'0 -6.3 +/- 0.1 kcal/mol (eQuilibrator); also called ATP phosphohydrolase (fatty-acyl-CoA-transporting); obsolete duplicate of rxn27594
H2O [inside] + ATP [inside] + Octanoyl-CoA [inside] => ADP [inside] + Phosphate [inside] + H+ [outside] + Octanoyl-CoA [outside]
  Fatty-acyl-CoA-transporting ATPase, rxn27609; EC 3.6.3.47; dG'0 -6.3 +/- 0.1 kcal/mol (eQuilibrator); also called ATP phosphohydrolase (fatty-acyl-CoA-transporting); obsolete duplicate of rxn27595
H2O [inside] + ATP [inside] + Lauroyl-CoA [inside] => ADP [inside] + Phosphate [inside] + H+ [outside] + Lauroyl-CoA [outside]
  Fatty-acyl-CoA-transporting ATPase, rxn27610; EC 3.6.3.47; dG'0 -6.3 +/- 0.1 kcal/mol (eQuilibrator); also called ATP phosphohydrolase (fatty-acyl-CoA-transporting); obsolete duplicate of rxn27598
H2O [inside] + ATP [inside] + Palmitoyl-CoA [inside] => ADP [inside] + Phosphate [inside] + H+ [outside] + Palmitoyl-CoA [outside]
  Fatty-acyl-CoA-transporting ATPase, rxn27611; EC 3.6.3.47; dG'0 -6.3 +/- 0.1 kcal/mol (eQuilibrator); also called ATP phosphohydrolase (fatty-acyl-CoA-transporting); obsolete duplicate of rxn27599
H2O [inside] + ATP [inside] + strcoa [inside] => ADP [inside] + Phosphate [inside] + H+ [outside] + strcoa [outside]
  Fatty-acyl-CoA-transporting ATPase, rxn27612; EC 3.6.3.47; dG'0 -6.3 +/- 0.1 kcal/mol (eQuilibrator); also called ATP phosphohydrolase (fatty-acyl-CoA-transporting); obsolete duplicate of rxn27600
H2O [inside] + ATP [inside] + Myristoyl-CoA [inside] => ADP [inside] + Phosphate [inside] + H+ [outside] + Myristoyl-CoA [outside]
  Fatty-acyl-CoA-transporting ATPase, rxn27613; EC 3.6.3.47; dG'0 -6.3 +/- 0.1 kcal/mol (eQuilibrator); also called ATP phosphohydrolase (fatty-acyl-CoA-transporting); obsolete duplicate of rxn27601
H2O [inside] + ATP [inside] + Palmitoyl-CoA [inside] => ADP [inside] + Phosphate [inside] + H+ [inside] + Palmitoyl-CoA [outside]
  3.6.3.47-RXN.ce.cornexp.PALMITYL-COA_PALMITYL-COA, rxn39022; EC 3.6.3.47; dG'0 -6.3 +/- 0.1 kcal/mol (eQuilibrator); MetaCyc 3.6.3.47-RXN; also called ATP phosphohydrolase (fatty-acyl-CoA-transporting); fatty-acyl-CoA-transporting ATPase; obsolete duplicate of rxn18904
H2O [inside] + ATP [inside] + strcoa [inside] => ADP [inside] + Phosphate [inside] + H+ [inside] + strcoa [outside]
  3.6.3.47-RXN.ce.cornexp.STEAROYL-COA_STEAROYL-COA, rxn39023; EC 3.6.3.47; dG'0 -6.3 +/- 0.1 kcal/mol (eQuilibrator); MetaCyc 3.6.3.47-RXN; also called ATP phosphohydrolase (fatty-acyl-CoA-transporting); fatty-acyl-CoA-transporting ATPase; obsolete duplicate of rxn18905
H2O [inside] + ATP [inside] + Myristoyl-CoA [inside] => ADP [inside] + Phosphate [inside] + H+ [inside] + Myristoyl-CoA [outside]
  3.6.3.47-RXN.ce.cornexp.TETRADECANOYL-COA_TETRADECANOYL-COA, rxn39024; EC 3.6.3.47; dG'0 -6.3 +/- 0.1 kcal/mol (eQuilibrator); MetaCyc 3.6.3.47-RXN; also called ATP phosphohydrolase (fatty-acyl-CoA-transporting); fatty-acyl-CoA-transporting ATPase; obsolete duplicate of rxn18906
H2O [inside] + ATP [inside] + alpha-Factor [inside] => ADP [inside] + Phosphate [inside] + H+ [inside] + alpha-Factor [outside]
  alpha-factor-transporting ATPase, rxn18907; EC 3.6.3.48, 7.4.2.g; dG'0 -6.3 +/- 0.1 kcal/mol (eQuilibrator); MetaCyc 3.6.3.48-RXN; also called ATP phosphohydrolase (alpha-factor-transporting)
H2O [inside] + ATP [inside] + Cl- [inside] => ADP [inside] + Phosphate [inside] + H+ [inside] + Cl- [outside]
  channel-conductance-controlling ATPase, rxn18908; EC 3.6.3.49; dG'0 -6.3 +/- 0.1 kcal/mol (eQuilibrator); MetaCyc 3.6.3.49-RXN; also called ATP phosphohydrolase (channel-conductance-controlling); Cystic-fibrosis membrane-conductance-regulating protein
H2O [inside] + ATP [inside] + Ag [inside] => ADP [inside] + Phosphate [inside] + H+ [inside] + Ag [outside]
  Ag+-exporting ATPase, rxn18909; EC 3.6.3.53, 7.2.2.n; dG'0 -6.3 +/- 0.1 kcal/mol (eQuilibrator); MetaCyc 3.6.3.53-RXN; Rhea 14733, 14734, 14735, 14736; also called ATP phosphohydrolase (Ag+-exporting)